dTDP-L-rhamnose biosynthesis in Acinetobacter baylyi ADP1
Subsystem of OptFlux repository model iAbaylyiV4, a genome-scale metabolic model of Acinetobacter baylyi ADP1. It holds 4 reactions and 4 genes.
The model file names no subsystems; reactions are grouped by the subsystem or pathway that their identifiers have in BiGG, VMH, KEGG or MetaCyc, so a group may be only a fragment of its pathway.

1. glucose-1-phosphate thymidylyltransferase
   glucose-1-phosphate + ttp <=> dtdp-d-glucose + pyrophosphate  (cytosol)
   Genes: rfbA

2. dtdp-glucose 4,6-dehydratase
   dtdp-d-glucose => dtdp-4-dehydro-6-deoxy-d-glucose + h2o  (cytosol)
   Genes: rfbB

3. dtdp-4-dehydrorhamnose 3,5-epimerase
   dtdp-4-dehydro-6-deoxy-d-glucose <=> dtdp-4-dehydro-6-deoxy-l-mannose  (cytosol)
   Genes: rfbC

4. dtdp-4-dehydrorhamnose reductase
   nadph + dtdp-4-dehydro-6-deoxy-l-mannose <=> dtdp-rhamnose + nadp  (cytosol)
   Genes: rfbD

Genes: rfbA, rfbD, rfbC, rfbB